# GHR (growth hormone receptor)

Organism: Sus scrofa
Source: PhosphoSitePlus regulatory sites

Modified sites with a known effect (3):
- Y534 phosphorylation: NFIMDNAyFCEADAK | domain GHBP | process: transcription, induced | other binding: DNA (induced) | PMID 8647880
- Y566 phosphorylation: SFNQEDIyITTESLT | domain GHBP | process: transcription, induced | other binding: DNA (induced) | PMID 8647880
- Y627 phosphorylation: EFLSSCGyVSTDQLN | process: transcription, induced | other binding: DNA (induced) | PMID 8647880

Protein type: Membrane protein, integral; Receptor, cytokine
UniProt: NP_999419
